Propafenone (INN)
KEGG drug D08435

## Properties
Formula: C21H27NO3
Exact mass: 341.1991
Mol weight: 341.44

## Efficacy
Antiarrhythmic, Sodium channel blocker

## Targets
SCN1A
SCN2A
SCN3A
SCN4A
SCN5A
SCN8A
SCN9A
SCN10A
SCN11A

## Pathways of the targets
Adrenergic signaling in cardiomyocytes (hsa04261)
Dopaminergic synapse (hsa04728)

## Metabolism
Enzyme: CYP2D6, CYP3A4, CYP1A2

## Class
Cardiovascular agent
DG01653  Antiarrhythmics
DG01652  Class I antiarrhythmic agent
DG01650  Class Ic antiarrhythmic agent
Metabolizing enzyme substrate
DG01892  CYP1A2 substrate
DG01644  CYP2D6 substrate
DG01633  CYP3A/CYP3A4 substrate
DG02913  CYP3A4 substrate

## Classification
Anatomical Therapeutic Chemical (ATC) classification > C CARDIOVASCULAR SYSTEM > C01 CARDIAC THERAPY > C01B ANTIARRHYTHMICS, CLASS I AND III > C01BC Antiarrhythmics, class Ic > C01BC03 Propafenone
Drug groups > Cardiovascular agent > DG01653  Antiarrhythmics > DG01652  Class I antiarrhythmic agent > DG01650  Class Ic antiarrhythmic agent > DG00200  Propafenone
Drug groups > Metabolizing enzyme substrate > DG01892  CYP1A2 substrate > DG00200  Propafenone
Drug groups > Metabolizing enzyme substrate > DG01644  CYP2D6 substrate > DG00200  Propafenone
Drug groups > Metabolizing enzyme substrate > DG01633  CYP3A/CYP3A4 substrate > DG02913  CYP3A4 substrate > DG00200  Propafenone
Target-based classification of drugs > Ion channels > Voltage-gated ion channels > Sodium channels > SCN1A
Target-based classification of drugs > Ion channels > Voltage-gated ion channels > Sodium channels > SCN2A
Target-based classification of drugs > Ion channels > Voltage-gated ion channels > Sodium channels > SCN3A
Target-based classification of drugs > Ion channels > Voltage-gated ion channels > Sodium channels > SCN4A
Target-based classification of drugs > Ion channels > Voltage-gated ion channels > Sodium channels > SCN5A
Target-based classification of drugs > Ion channels > Voltage-gated ion channels > Sodium channels > SCN8A
Target-based classification of drugs > Ion channels > Voltage-gated ion channels > Sodium channels > SCN9A
Target-based classification of drugs > Ion channels > Voltage-gated ion channels > Sodium channels > SCN10A
Target-based classification of drugs > Ion channels > Voltage-gated ion channels > Sodium channels > SCN11A
Drug metabolizing enzymes and transporters [br08309.html] > Drug metabolizing enzymes

## Comment
Same as: C07381
ATC code: C01BC03
Chemical structure group: DG00200
Product (DG00200): D00640<JP/US>

## Cross-references
CAS: 54063-53-5
PubChem: 96025121
ChEBI: 63619
LigandBox: D08435
J-GLOBAL: J12.333A
